Organism: Homo sapiens

Regulation collected from pathway and interaction resources:
- Binding partners, no direction known: MAP1B [HPRD, Lit-BM-17, SPIKE; PMID 12147674, 17145710]; NUDCD3 [HINT, IntAct; PMID 33961781, 25036637]; SFN [IntAct, SPIKE; PMID 15778465, 36931259]; TBCB [HPRD, Lit-BM-17, SPIKE; PMID 16303566, 17145710]; UBA1 [HPRD, Lit-BM-17, SPIKE; PMID 16227972, 17145710]

Intercellular roles and location: intracellular

Target: GAN
Identifier: Q9H2C0
Protein name: Gigaxonin